Curated chemical-gene interactions, Comparative Toxicogenomics Database (part 27 of 41)
Organism: Mus musculus

- Diethylhexyl Phthalate promotes the reaction [the compound results in increased expression of TNF mRNA] (PMID 34303773)
- embelin inhibits the reaction [the compound results in increased expression of TNF protein] (PMID 32735172)
- esculetin inhibits the reaction [[the compound co-treated with Streptozocin] results in increased expression of TNF mRNA] (PMID 27769711)
- esculetin inhibits the reaction [[the compound co-treated with Streptozocin] results in increased expression of TNF protein] (PMID 27769711)
- [Ethanol co-treated with the compound co-treated with 5-aminoisoquinolinone] results in decreased expression of TNF mRNA (PMID 27984176)
- [Ethanol co-treated with the compound co-treated with N-(oxo-5,6-dihydrophenanthridin-2-yl)-N,N-dimethylacetamide hydrochloride] results in decreased expression of TNF mRNA (PMID 27984176)
- [Ethanol co-treated with the compound co-treated with olaparib] results in decreased expression of TNF mRNA (PMID 27984176)
- [Ethanol co-treated with the compound] results in increased expression of TNF protein (PMID 35863473)
- fenugreek seed meal inhibits the reaction [the compound results in increased expression of TNF mRNA] (PMID 32768577)
- Folic Acid inhibits the reaction [the compound results in increased expression of TNF protein] (PMID 29986310)
- gastrodin inhibits the reaction [the compound results in increased expression of TNF mRNA] (PMID 26634892)
- gingerenone A inhibits the reaction [the compound results in increased expression of TNF mRNA] (PMID 28556482)
- Glucagon analog inhibits the reaction [[the compound co-treated with Streptozocin] results in increased expression of and results in increased secretion of TNF protein] (PMID 29988851)
- Glucagon analog inhibits the reaction [[the compound co-treated with Streptozocin] results in increased expression of TNF mRNA] (PMID 29988851)
- [hexabromocyclododecane co-treated with the compound] results in increased expression of TNF mRNA (PMID 24398136)
- imidacloprid promotes the reaction [the compound results in increased expression of TNF mRNA] (PMID 27960282)
- [INT 131 co-treated with the compound co-treated with Dietary Sugars] results in decreased expression of TNF mRNA (PMID 28611668)
- INT 131 promotes the reaction [[the compound co-treated with Dietary Sugars] results in decreased expression of TNF mRNA] (PMID 28611668)
- iodopravadoline inhibits the reaction [1,1-dimethylbutyl-1-deoxy-Delta(9)-THC inhibits the reaction [the compound results in increased expression of TNF mRNA]] (PMID 32949586)
- iodopravadoline inhibits the reaction [1,1-dimethylbutyl-1-deoxy-Delta(9)-THC inhibits the reaction [the compound results in increased expression of TNF protein]] (PMID 32949586)
- lac dye inhibits the reaction [the compound results in increased expression of TNF mRNA] (PMID 36828244)
- Lignin analog inhibits the reaction [the compound results in increased expression of TNF mRNA] (PMID 32035863)
- [Methionine deficiency co-treated with Choline deficiency co-treated with the compound] promotes the reaction [cyanoginosin LR results in increased expression of TNF protein] (PMID 34416350)
- [Methionine deficiency co-treated with Choline deficiency co-treated with the compound] results in increased expression of TNF protein (PMID 31678261)
- Minocycline inhibits the reaction [the compound results in increased expression of TNF protein] (PMID 21719015)
- naringin inhibits the reaction [the compound results in increased expression of TNF protein] (PMID 22198281)
- neohesperidin inhibits the reaction [the compound results in increased expression of TNF mRNA] (PMID 32759940)
- N-(oxo-5,6-dihydrophenanthridin-2-yl)-N,N-dimethylacetamide hydrochloride inhibits the reaction [[the compound co-treated with Dietary Sucrose] results in increased expression of TNF mRNA] (PMID 31273855)
- nuciferine inhibits the reaction [the compound results in increased expression of and results in increased secretion of TNF protein] (PMID 33982526)
- nuciferine inhibits the reaction [the compound results in increased expression of TNF protein] (PMID 38006352)
- obeticholic acid inhibits the reaction [the compound results in increased expression of TNF protein] (PMID 30745416, 38103844)
- Orlistat inhibits the reaction [the compound results in increased expression of TNF protein] (PMID 32735172)
- [Particulate Matter co-treated with the compound] results in increased secretion of TNF protein (PMID 31513887)
- Particulate Matter promotes the reaction [the compound results in increased expression of TNF mRNA] (PMID 27128347)
- [perfluorooctanoic acid co-treated with the compound] results in increased expression of TNF mRNA (PMID 30711707)
- [Plant Extracts co-treated with Cholesterol, Dietary co-treated with the compound] affects the expression of TNF mRNA (PMID 32923658)
- Plant Extracts inhibits the reaction [the compound results in increased expression of TNF mRNA] (PMID 20132043, 30713255)
- Plant Extracts inhibits the reaction [the compound results in increased expression of TNF protein] (PMID 20132043)
- Plant Oils inhibits the reaction [the compound results in increased expression of TNF mRNA] (PMID 30597221)
- propamocarb promotes the reaction [the compound results in increased expression of TNF mRNA] (PMID 34426332)
- Quercetin inhibits the reaction [[the compound co-treated with Dietary Sucrose] results in increased expression of TNF protein] (PMID 21462320)
- Quercetin inhibits the reaction [the compound results in increased expression of TNF mRNA] (PMID 24465016, 25614714)
- Quercetin inhibits the reaction [the compound results in increased expression of TNF protein] (PMID 24465016, 25614714)
- Quinic Acid inhibits the reaction [the compound results in increased expression of TNF mRNA] (PMID 36006763)
- Resveratrol inhibits the reaction [the compound results in increased expression of TNF] (PMID 24629563)
- Resveratrol inhibits the reaction [the compound results in increased expression of TNF mRNA] (PMID 24812660, 26423427)
- Resveratrol inhibits the reaction [the compound results in increased expression of TNF protein] (PMID 30745416)
- [Rosiglitazone co-treated with the compound co-treated with Dietary Sugars] results in decreased expression of TNF mRNA (PMID 28611668)
- Rosiglitazone promotes the reaction [[the compound co-treated with Dietary Sugars] results in decreased expression of TNF mRNA] (PMID 28611668)
- scutellarin inhibits the reaction [[Streptozocin co-treated with the compound] results in increased expression of TNF mRNA] (PMID 34610774)
- scutellarin inhibits the reaction [[Streptozocin co-treated with the compound] results in increased expression of TNF protein] (PMID 34610774)
- Sitagliptin Phosphate promotes the reaction [the compound results in increased expression of TNF mRNA] (PMID 24534256)
- Smoke affects the reaction [[Methionine deficiency co-treated with Choline deficiency co-treated with the compound] results in increased expression of TNF protein] (PMID 31678261)
- [[sodium arsenite results in increased abundance of Arsenic] which co-treated with the compound] results in increased expression of TNF protein (PMID 31238026)
- [Streptozocin co-treated with the compound] results in decreased expression of TNF mRNA (PMID 29127188)
- [Streptozocin co-treated with the compound] results in increased expression of TNF mRNA (PMID 34610774)
- [Streptozocin co-treated with the compound] results in increased expression of TNF protein (PMID 24707343, 34610774)
- [Streptozocin co-treated with the compound] results in increased secretion of TNF protein (PMID 37482253)
- [Sucrose co-treated with the compound] results in increased expression of TNF mRNA (PMID 37516258)
- sulforaphane inhibits the reaction [[Streptozocin co-treated with the compound] results in increased expression of TNF protein] (PMID 24707343)
- Tamoxifen inhibits the reaction [the compound results in increased expression of TNF mRNA] (PMID 23038002)
- tectorigenin inhibits the reaction [the compound results in increased expression of TNF mRNA] (PMID 35390440)
- tectorigenin inhibits the reaction [the compound results in increased expression of TNF protein] (PMID 35390440)
- trelagliptin inhibits the reaction [the compound results in increased expression of TNF protein] (PMID 33421258)
- xiongshao inhibits the reaction [the compound results in increased expression of and results in increased secretion of TNF protein] (PMID 21611899)
- Zinc deficiency promotes the reaction [the compound results in increased expression of TNF protein] (PMID 27370414)
- Zinc inhibits the reaction [the compound results in increased expression of TNF protein] (PMID 27370414)
- Diethylhexyl Phthalate promotes the reaction [[Streptozocin co-treated with the compound] results in increased expression of TNFRSF8 mRNA] (PMID 33484791)
- [Streptozocin co-treated with the compound co-treated with Diethylhexyl Phthalate] results in increased expression of TNFRSF8 mRNA (PMID 33484791)
- [Streptozocin co-treated with the compound] results in increased expression of TNFRSF8 mRNA (PMID 33484791)
- Quercetin inhibits the reaction [the compound results in increased expression of TNFRSF9 mRNA] (PMID 25614714)
- [Streptozocin co-treated with the compound co-treated with Diethylhexyl Phthalate] results in decreased expression of TNFRSF9 mRNA (PMID 33484791)
- [the compound co-treated with Choline deficiency] results in increased expression of TNFSF8 protein (PMID 29246445)
- 3,4,3',4'-tetrachlorobiphenyl inhibits the reaction [the compound results in increased expression of TNKS1BP1 mRNA] (PMID 19467301)
- [the compound co-treated with Dietary Sucrose] results in decreased expression of TNKS1BP1 protein (PMID 39910959)
- Rimonabant inhibits the reaction [the compound results in decreased expression of TOMM20 mRNA] (PMID 19030233)
- 3,4,3',4'-tetrachlorobiphenyl inhibits the reaction [the compound results in increased expression of TOR1A mRNA] (PMID 19467301)
- 3,4,3',4'-tetrachlorobiphenyl inhibits the reaction [the compound results in increased expression of TOR1B mRNA] (PMID 19467301)
- 3,4,3',4'-tetrachlorobiphenyl inhibits the reaction [the compound results in increased expression of TOX4 mRNA] (PMID 19467301)
- 2,4-Dichlorophenoxyacetic Acid inhibits the reaction [[Sucrose co-treated with the compound] results in increased expression of TP53 mRNA] (PMID 37516258)
- Melatonin inhibits the reaction [[Particulate Matter co-treated with the compound] results in increased acetylation of TP53 protein] (PMID 37994397)
- [Particulate Matter co-treated with the compound] results in increased acetylation of TP53 protein (PMID 37994397)
- [Sucrose co-treated with the compound] results in increased expression of TP53 mRNA (PMID 37516258)
- [the compound co-treated with Dietary Sucrose] results in decreased expression of TPD52L2 protein (PMID 39910959)
- Diethylhexyl Phthalate promotes the reaction [[Streptozocin co-treated with the compound co-treated with Dietary Sugars] results in decreased expression of TPH2 mRNA] (PMID 32303808)
- [Streptozocin co-treated with the compound co-treated with Dietary Sugars] results in decreased expression of TPH2 mRNA (PMID 32303808)
- [the compound co-treated with Dietary Sucrose] results in decreased expression of TPM1 protein (PMID 39910959)
- [the compound co-treated with Dietary Sucrose] results in decreased expression of TPM2 protein (PMID 39910959)
- [the compound co-treated with Dietary Sucrose] results in decreased expression of TPM3 protein (PMID 39910959)
- Rimonabant inhibits the reaction [the compound results in increased expression of TPM4 mRNA] (PMID 19030233)
- [the compound co-treated with Dietary Sucrose co-treated with 9,10-Dimethyl-1,2-benzanthracene] results in decreased expression of TPPP3 protein (PMID 39910959)
- bergenin inhibits the reaction [[Streptozocin co-treated with the compound] results in increased expression of TRAF6 mRNA] (PMID 37482253)
- [Streptozocin co-treated with the compound] results in increased expression of TRAF6 mRNA (PMID 37482253)
- 3,4,3',4'-tetrachlorobiphenyl inhibits the reaction [the compound results in increased expression of TRAK1 mRNA] (PMID 19467301)
- Diethylhexyl Phthalate inhibits the reaction [[Streptozocin co-treated with the compound] results in increased expression of TRAT1 mRNA] (PMID 33484791)
- [Streptozocin co-treated with the compound] results in increased expression of TRAT1 mRNA (PMID 33484791)
- [Streptozocin co-treated with the compound] results in increased expression of TREH mRNA (PMID 29127188)
- [the compound co-treated with Dietary Sucrose] results in decreased expression of TRIB3 mRNA (PMID 28433925)
- [Streptozocin co-treated with the compound] results in increased expression of TRIB3 mRNA (PMID 29127188)
- 3,4,3',4'-tetrachlorobiphenyl inhibits the reaction [the compound results in increased expression of TRIM24 mRNA] (PMID 19467301)
- Quercetin inhibits the reaction [the compound results in increased expression of TRIM63 mRNA] (PMID 25614714)
- Quercetin inhibits the reaction [the compound results in increased expression of TRIM63 protein] (PMID 25614714)
- [the compound co-treated with Cholesterol, Dietary co-treated with Dietary Sucrose co-treated with Fructose co-treated with Ethanol] results in increased expression of TRP53 mRNA (PMID 37271273)
- [the compound co-treated with Cholesterol, Dietary co-treated with Dietary Sucrose co-treated with Fructose] results in increased expression of TRP53 mRNA (PMID 37271273)
- [the compound co-treated with Streptozocin] results in increased expression of TRP53 protein (PMID 38483099)
- [Dietary Sucrose co-treated with the compound] results in decreased acetylation of TRP53 protein (PMID 24451382)
- 3,4,3',4'-tetrachlorobiphenyl inhibits the reaction [the compound results in increased expression of TRP53I13 mRNA] (PMID 19467301)
- [Streptozocin co-treated with the compound] results in increased expression of TRPM4 mRNA (PMID 29127188)
- 3,4,3',4'-tetrachlorobiphenyl inhibits the reaction [the compound results in increased expression of TRPM7 mRNA] (PMID 19467301)
- TRPV1 results in decreased susceptibility to the compound (PMID 21908651)
- [the compound co-treated with Dietary Sucrose] results in decreased expression of TSC22D1 protein (PMID 39910959)
- Rimonabant inhibits the reaction [the compound results in decreased expression of TSEN2 mRNA] (PMID 19030233)
- 3,4,3',4'-tetrachlorobiphenyl inhibits the reaction [the compound results in increased expression of TSKU mRNA] (PMID 19467301)
- 3,4,3',4'-tetrachlorobiphenyl inhibits the reaction [the compound results in increased expression of TSPAN4 mRNA] (PMID 19467301)
- Rimonabant inhibits the reaction [the compound results in decreased expression of TSPAN5 mRNA] (PMID 19030233)
- [the compound co-treated with Dietary Sucrose co-treated with 9,10-Dimethyl-1,2-benzanthracene] results in increased expression of TST protein (PMID 39910959)
- [the compound co-treated with Dietary Sucrose] results in increased expression of TST protein (PMID 39910959)
- [propiconazole affects the susceptibility to the compound] which affects the expression of TTC39A mRNA (PMID 39718591)
- [propiconazole affects the susceptibility to the compound] which affects the expression of TTC39AOS1 mRNA (PMID 39718591)
- 3,4,3',4'-tetrachlorobiphenyl inhibits the reaction [the compound results in increased expression of TTC39B mRNA] (PMID 19467301)
- 3,4,3',4'-tetrachlorobiphenyl inhibits the reaction [the compound results in increased expression of TTC7 mRNA] (PMID 19467301)
- Diethylhexyl Phthalate inhibits the reaction [[Streptozocin co-treated with the compound] results in decreased expression of TTLL8 mRNA] (PMID 33484791)
- [Streptozocin co-treated with the compound] results in decreased expression of TTLL8 mRNA (PMID 33484791)
- [the compound co-treated with Dietary Sucrose co-treated with 9,10-Dimethyl-1,2-benzanthracene] results in increased expression of TUBA1B protein (PMID 39910959)
- [propiconazole affects the susceptibility to the compound] which affects the expression of TUBA8 mRNA (PMID 39718591)
- [oxybenzone co-treated with the compound analog co-treated with the compound] results in decreased expression of TWIST1 mRNA (PMID 38387520)
- [oxybenzone co-treated with the compound analog] results in decreased expression of TWIST1 mRNA (PMID 38387520)
- 3,4,3',4'-tetrachlorobiphenyl inhibits the reaction [the compound results in increased expression of TXNIP mRNA] (PMID 19467301)
- Anthocyanins inhibits the reaction [the compound results in increased expression of TXNIP protein] (PMID 24795233)
- aucubin inhibits the reaction [[Streptozocin co-treated with the compound] results in increased expression of TXNIP protein] (PMID 35961541)
- [Streptozocin co-treated with the compound] results in increased expression of TXNIP protein (PMID 35961541)
- [the compound co-treated with Dietary Sucrose co-treated with 9,10-Dimethyl-1,2-benzanthracene] results in increased expression of UBA1 protein (PMID 39910959)
- 3,4,3',4'-tetrachlorobiphenyl inhibits the reaction [the compound results in increased expression of UBAC1 mRNA] (PMID 19467301)
- 3,4,3',4'-tetrachlorobiphenyl inhibits the reaction [the compound results in increased expression of UBE2J2 mRNA] (PMID 19467301)
- [the compound co-treated with Dietary Sucrose] results in increased expression of UBE2N protein (PMID 39910959)
- 3,4,3',4'-tetrachlorobiphenyl inhibits the reaction [the compound results in increased expression of UBE2R2 mRNA] (PMID 19467301)
- 3,4,3',4'-tetrachlorobiphenyl inhibits the reaction [the compound results in increased expression of UBTF mRNA] (PMID 19467301)
- [2,4-Dinitrophenol co-treated with the compound] affects the expression of UCP1 mRNA (PMID 24872412)
- [the compound co-treated with Dietary Sugars] results in decreased expression of UCP1 mRNA (PMID 28611668)
- [the compound co-treated with ganoderic acid A] affects the expression of UCP1 mRNA (PMID 29852127)
- the compound inhibits the reaction [Cannabidiol analog results in increased expression of UCP1 protein] (PMID 30382123)
- Harmine affects the reaction [the compound affects the expression of UCP1 mRNA] (PMID 27805061)
- [INT 131 co-treated with the compound co-treated with Dietary Sugars] results in increased expression of UCP1 mRNA (PMID 28611668)
- INT 131 inhibits the reaction [[the compound co-treated with Dietary Sugars] results in decreased expression of UCP1 mRNA] (PMID 28611668)
- Plant Oils inhibits the reaction [the compound results in decreased expression of UCP1 mRNA] (PMID 30597221)
- Quercetin inhibits the reaction [the compound results in decreased expression of UCP1 mRNA] (PMID 24465016)
- [Rosiglitazone co-treated with the compound co-treated with Dietary Sugars] results in increased expression of UCP1 mRNA (PMID 28611668)
- Rosiglitazone inhibits the reaction [[the compound co-treated with Dietary Sugars] results in decreased expression of UCP1 mRNA] (PMID 28611668)
- bardoxolone methyl inhibits the reaction [the compound results in decreased expression of UCP2 protein] (PMID 25637688)
- Benzo(a)pyrene inhibits the reaction [the compound results in increased expression of UCP2 mRNA] (PMID 20412841)
- Benzo(a)pyrene promotes the reaction [the compound results in increased expression of UCP2 mRNA] (PMID 20412841)
- [the compound co-treated with Dietary Sucrose] results in increased expression of UCP2 mRNA (PMID 21462320)
- [the compound co-treated with ganoderic acid A] affects the expression of UCP2 mRNA (PMID 29852127)
- [the compound co-treated with Lovastatin] affects the expression of UCP2 mRNA (PMID 29852127)
- [the compound co-treated with Streptozocin] results in decreased expression of UCP2 mRNA (PMID 33359794)
- Ethanol promotes the reaction [the compound results in decreased expression of UCP2 protein] (PMID 25549548)
- naringin inhibits the reaction [the compound results in increased expression of UCP2 mRNA] (PMID 22198281)
- neohesperidin inhibits the reaction [the compound results in decreased expression of UCP2 mRNA] (PMID 32759940)
- Quercetin inhibits the reaction [[the compound co-treated with Dietary Sucrose] results in increased expression of UCP2 mRNA] (PMID 21462320)
- [alisol B co-treated with the compound co-treated with Carbon Tetrachloride] results in increased expression of UGT1A1 mRNA (PMID 35745142)
- [the compound co-treated with perfluorooctane sulfonic acid] results in increased expression of UGT1A1 mRNA (PMID 32979393)
- [the compound co-treated with perfluorooctane sulfonic acid] results in increased expression of UGT1A1 protein (PMID 32979393)
- [Tetrachlorodibenzodioxin co-treated with bisphenol A co-treated with 2,4,5,2',4',5'-hexachlorobiphenyl co-treated with Diethylhexyl Phthalate] inhibits the reaction [the compound results in increased expression of UGT1A1 mRNA] (PMID 23756648)
- [propiconazole affects the susceptibility to the compound] which affects the expression of UGT1A9 mRNA (PMID 39718591)
- 3,4,3',4'-tetrachlorobiphenyl inhibits the reaction [the compound results in increased expression of UGT2A3 mRNA] (PMID 19467301)
- torularhodin inhibits the reaction [the compound results in decreased expression of UGT2A3 protein] (PMID 36234935)
- [Streptozocin co-treated with the compound co-treated with Diethylhexyl Phthalate] results in increased expression of UGT2B37 mRNA (PMID 33484791)
- [the compound co-treated with 2-chloro-N-(4-chlorobiphenyl-2-yl)nicotinamide co-treated with Captan co-treated with Chlorpyrifos co-treated with thiacloprid co-treated with Thiophanate co-treated with Ziram] results in increased expression of UGT2B5 mRNA (PMID 32745781)
- 3,4,3',4'-tetrachlorobiphenyl inhibits the reaction [the compound results in increased expression of UGT3A1 mRNA] (PMID 19467301)
- [the compound co-treated with Dietary Sucrose] results in increased expression of UGT3A1 mRNA (PMID 28433925)
- Anticholesteremic Agents inhibits the reaction [[the compound co-treated with Dietary Sucrose] results in decreased expression of ULK1 mRNA] (PMID 28275691)
- [the compound co-treated with Dietary Sucrose] results in decreased expression of ULK1 mRNA (PMID 28275691)
- 3,4,3',4'-tetrachlorobiphenyl inhibits the reaction [the compound results in increased expression of UMOD mRNA] (PMID 19467301)
- Rimonabant inhibits the reaction [the compound results in increased expression of UNC5B mRNA] (PMID 30910812)
- 3,4,3',4'-tetrachlorobiphenyl inhibits the reaction [the compound results in increased expression of UNG mRNA] (PMID 19467301)
- 3,4,3',4'-tetrachlorobiphenyl inhibits the reaction [the compound results in increased expression of UQCC1 mRNA] (PMID 19467301)
- Metformin inhibits the reaction [[Streptozocin co-treated with the compound] results in decreased expression of UQCRB mRNA] (PMID 37337224)
- [Streptozocin co-treated with the compound] results in decreased expression of UQCRB mRNA (PMID 37337224)
- 3,4,3',4'-tetrachlorobiphenyl inhibits the reaction [the compound results in increased expression of URI1 mRNA] (PMID 19467301)
- 3,4,3',4'-tetrachlorobiphenyl inhibits the reaction [the compound results in increased expression of USF2 mRNA] (PMID 19467301)
- Resveratrol inhibits the reaction [the compound affects the expression of USP18 mRNA] (PMID 17086191)
- 3,4,3',4'-tetrachlorobiphenyl inhibits the reaction [the compound results in increased expression of USP2 mRNA] (PMID 19467301)
- [the compound co-treated with Dietary Sucrose] results in increased expression of USP2 mRNA (PMID 28433925)
- [Quercetin co-treated with the compound] affects the expression of USP2 mRNA (PMID 23359794)
- 3,4,3',4'-tetrachlorobiphenyl inhibits the reaction [the compound results in increased expression of USP4 mRNA] (PMID 19467301)
- Rimonabant inhibits the reaction [the compound results in increased expression of USP46 mRNA] (PMID 19030233)
- Rimonabant inhibits the reaction [the compound results in increased expression of USP48 mRNA] (PMID 19030233)
- torularhodin inhibits the reaction [the compound results in decreased expression of VAMP8 protein] (PMID 36234935)
- caryophyllene inhibits the reaction [[Lipopolysaccharides co-treated with the compound] results in increased expression of VCAM1 mRNA] (PMID 28624443)
- caryophyllene inhibits the reaction [[Lipopolysaccharides co-treated with the compound] results in increased expression of VCAM1 protein] (PMID 28624443)
- [Diethylhexyl Phthalate co-treated with the compound] results in increased expression of VCAM1 mRNA (PMID 34303773)
- geraniol inhibits the reaction [the compound results in increased expression of VCAM1 protein] (PMID 27107694)
- [Lipopolysaccharides co-treated with the compound] results in increased expression of VCAM1 mRNA (PMID 28624443)
- [Lipopolysaccharides co-treated with the compound] results in increased expression of VCAM1 protein (PMID 28624443)
- propamocarb promotes the reaction [the compound results in increased expression of VCAM1 mRNA] (PMID 34426332)
- [Streptozocin co-treated with the compound] results in increased expression of VCAM1 protein (PMID 24707343)
- sulforaphane inhibits the reaction [[Streptozocin co-treated with the compound] results in increased expression of VCAM1 protein] (PMID 24707343)
- Zinc deficiency promotes the reaction [the compound results in increased expression of VCAM1 protein] (PMID 27370414)
- Zinc inhibits the reaction [the compound results in increased expression of VCAM1 protein] (PMID 27370414)
- Rimonabant inhibits the reaction [the compound results in increased expression of VCL mRNA] (PMID 19030233)
- VCP protein mutant form results in decreased susceptibility to the compound (PMID 35430252)
- [caffeic acid phenethyl ester co-treated with the compound] results in decreased expression of VDAC1 mRNA (PMID 28223344)
- GW 4064 inhibits the reaction [[caffeic acid phenethyl ester co-treated with the compound] results in decreased expression of VDAC1 mRNA] (PMID 28223344)
- [N-palmitoylsphingosine co-treated with the compound] results in increased expression of VDAC1 mRNA (PMID 28223344)
- ursodoxicoltaurine inhibits the reaction [[N-palmitoylsphingosine co-treated with the compound] results in increased expression of VDAC1 mRNA] (PMID 28223344)
- Curcumin inhibits the reaction [the compound results in increased expression of VEGFA mRNA] (PMID 19297423)
- [Diethylnitrosamine co-treated with the compound] affects the expression of VEGFA mRNA (PMID 30826251)
- ginsenoside Rg3 inhibits the reaction [[Streptozocin co-treated with the compound] results in increased expression of VEGFA protein] (PMID 39579577)
- [oxybenzone co-treated with the compound analog co-treated with the compound] results in decreased expression of VEGFA mRNA (PMID 38387520)
- [Streptozocin co-treated with the compound] results in increased expression of VEGFA protein (PMID 39579577)
- Thymol inhibits the reaction [the compound results in increased expression of VEGFA protein] (PMID 26680107)
- [the compound co-treated with Choline deficiency] results in increased expression of VIM mRNA (PMID 29246445)
- Rimonabant inhibits the reaction [the compound results in increased expression of VIM mRNA] (PMID 19030233)
- [the compound co-treated with Dietary Sucrose] results in increased expression of VLDLR mRNA (PMID 28433925)
- Rimonabant inhibits the reaction [the compound results in increased expression of VLDLR mRNA] (PMID 19030233)
- [Streptozocin co-treated with the compound] results in increased expression of VLDLR mRNA (PMID 29127188)
- 3,4,3',4'-tetrachlorobiphenyl inhibits the reaction [the compound results in increased expression of VNN1 mRNA] (PMID 19467301)
- [the compound co-treated with Choline deficiency] results in increased expression of VNN1 mRNA (PMID 29246445)
- [the compound co-treated with Dietary Sucrose] results in increased expression of VNN1 mRNA (PMID 28433925, 30722647)
- torularhodin inhibits the reaction [the compound results in increased expression of VNN1 protein] (PMID 36234935)
- 3,4,3',4'-tetrachlorobiphenyl inhibits the reaction [the compound results in increased expression of VPS13D mRNA] (PMID 19467301)
- [the compound co-treated with Dietary Sucrose co-treated with 9,10-Dimethyl-1,2-benzanthracene] results in increased expression of VTN protein (PMID 39910959)
- [Streptozocin co-treated with the compound co-treated with Diethylhexyl Phthalate] results in increased expression of VWA3B mRNA (PMID 33484791)
- Rimonabant inhibits the reaction [the compound results in increased expression of WDR26 mRNA] (PMID 19030233)
- Diethylhexyl Phthalate inhibits the reaction [[Streptozocin co-treated with the compound] results in increased expression of WDR31 mRNA] (PMID 33484791)
- [Streptozocin co-treated with the compound] results in increased expression of WDR31 mRNA (PMID 33484791)
- Rimonabant inhibits the reaction [the compound results in decreased expression of WDR7 mRNA] (PMID 19030233)
- 3,4,3',4'-tetrachlorobiphenyl inhibits the reaction [the compound results in increased expression of WEE1 mRNA] (PMID 19467301)
- [sodium arsenite co-treated with the compound] results in increased expression of WIPI1 mRNA (PMID 30097599)
- nuciferine inhibits the reaction [the compound results in increased expression of WNT1 protein] (PMID 38006352)
- [the compound co-treated with Resveratrol] results in increased expression of WNT10B mRNA (PMID 29197120)
- [the compound co-treated with Resveratrol] results in increased expression of WNT5B mRNA (PMID 29197120)

Compound: Dietary Fats (MeSH D004041)
